MNXR102461: Phenethylamine oxidase

Reaction: 2-phenylacetaldehyde + NH4(+) + H2O2 = 2-phenylethylamine + O2 + H2O
Mass and charge balanced.
EC numbers: 1.4.3.21 (primary-amine oxidase); 1.4.3.22 (diamine oxidase); 1.4.3.4 (monoamine oxidase); 1.4.3.6 (Transferred entry: 1.4.3.21 and 1.4.3.22)

The same reaction in each source database:
- BiGG PEAMNO (Phenethylamine oxidase): Hydrogen peroxide + Ammonium + Phenylacetaldehyde = H2O H2O + O2 O2 + Phenethylamine
- BiGG PEAMNOpp (Phenethylamine oxidase): Hydrogen peroxide + Ammonium + Phenylacetaldehyde = H2O H2O + O2 O2 + Phenethylamine
- KEGG R02613 (phenethylamine:oxygen oxidoreductase (deaminating)): Phenethylamine + Oxygen + H2O <=> Phenylacetaldehyde + Ammonia + Hydrogen peroxide
- MetaCyc RXN-10817 (phenylethylamine oxidase): 2-phenylethylamine + dioxygen + H2O => phenylacetaldehyde + ammonium + hydrogen peroxide
- Rhea 25265: 2-phenylethylamine + O2 + H2O = 2-phenylacetaldehyde + H2O2 + NH4(+)
- SABIO-RK 2518: H2O + O2 + 2-Phenylethylamine = NH3 + H2O2 + Phenylacetaldehyde
- ModelSEED rxn01903 (Phenethylamine:oxygen oxidoreductase (deaminating); (copper-containing); Phenethylamine oxidase; R02613; phenylethylamine oxidase): H2O + O2 + Phenethylamine = NH3 + H2O2 + alpha-Tolualdehyde
- ModelSEED rxn19157 (AMINEPHEN-RXN.p; (copper-containing); Phenethylamine oxidase; Phenethylamine:oxygen oxidoreductase (deaminating); phenylethylamine oxidase): H2O + O2 + Phenethylamine = NH3 + H2O2 + alpha-Tolualdehyde
- ModelSEED rxn29966 (Phenethylamine oxidase; (copper-containing); PEAMNOpp; Phenethylamine:oxygen oxidoreductase (deaminating); phenylethylamine oxidase): H2O + O2 + Phenethylamine = NH3 + H2O2 + alpha-Tolualdehyde
- ModelSEED rxn30220 (Phenethylamine oxidase; (copper-containing); PEAMNO; Phenethylamine:oxygen oxidoreductase (deaminating); phenylethylamine oxidase): H2O + O2 + Phenethylamine = NH3 + H2O2 + alpha-Tolualdehyde
- VMH PEAMNO: Water + O2 + 2-phenylethanamine => Hydrogen peroxide + Ammonium + phenylacetaldehyde
